Organism: Halorhodospira halophila (strain DSM 244 / SL1) (Ectothiorhodospira halophila (strain DSM 244 / SL1))

Member: Elongation factor P, gene efp (Hhal_1979), UniProt A1WYI1
  Location: Cytoplasm
  Function: Involved in peptide bond synthesis. Alleviates ribosome stalling that occurs when 3 or more consecutive Pro residues or the sequence PPG is present in a protein, possibly by augmenting the peptidyl transferase activity of the ribosome. Modification of Lys-34 is required for alleviation.
  Evidence for the pathway: by sequence model

Pathway: polypeptide chain elongation (protein biosynthesis) in Halorhodospira halophila (strain DSM 244 / SL1) (Ectothiorhodospira halophila (strain DSM 244 / SL1)).
